AXIN1
Organism: Homo sapiens
Identifier: O15169
Protein name: Axin-1

Regulation collected from pathway and interaction resources:
1. GSK3B (Glycogen synthase kinase-3 beta) activates AXIN1 [ACSN, BioGRID, CancerCellMap, Cui2007, ELM, HINT, HPRD, HPRD-phos, IntAct, KEGG, Lit-BM-17, Macrophage, NetPath, NetworKIN, PhosphoPoint, PhosphoSite, SIGNOR, SPIKE, SignaLink3, Wang, iPTMnet, phosphoELM; PMID 10421629, 10581160, 11487578, 11967263, 12554650, 14663202, 15020233, 15327768, 15465828, 16944320, 17318175, 8524413, 8638126, 9832503, 17601533, 22270359, 10228155, 10535959, 9501208, 20043192, 10481074, 17318191, 19131971, 19202075, 19303846, 19759537, 21242974, 22682247, 22773187, 22998443, 23214499, 23892894, 24642411, 24976009, 26496610, 28546513, 29568061, 32707033, 35271311, 36812145, 9734785, 10488109, 9482734, 11738041, 21988832, 25241761, 17570479, 12511557, 12584189, 16199882, 16293724, 16890161, 18593713, 18632848, 20128690, 21502811, 22509369, 22613765, 23455922, 23602568, 23959799, 24451375, 26912724, 9554852, 10428961, 11278246, 10318824, 23579495, 16568235, 23331499]
2. AXIN1 (Axin-1) activates AXIN1 [DIP, HINT, HPRD, IntAct, Lit-BM-17, NetPath, SIGNOR, SPIKE; PMID 21245303, 23892894, 10811618, 9920888, 16169070, 11884395, 18632848, 10228155, 10428961, 11278246, 11336703, 11438668, 12805222, 15262978, 19244247, 9501208, 17529994, 10330181]
3. LRP6 (Low-density lipoprotein receptor-related protein 6) activates (majority of sources) or inhibits AXIN1 [ACSN, CancerCellMap, HINT, HPRD, Lit-BM-17, NetPath, SIGNOR, SPIKE, SignaLink3, Wang; PMID 10428961, 8666229, 12897152, 19107203, 22682247, 23892894, 24976009, 16890161, 20128690, 23959799, 18632848, 16340998, 18988627, 23331499]
4. CSNK1A1 (Casein kinase I isoform alpha) activates AXIN1 [ACSN, HINT, HPRD, NetPath, PhosphoPoint, SIGNOR, SPIKE, Wang; PMID 10421629, 10581160, 11487578, 12051714, 12554650, 15327768, 17318175, 8638126, 22682247, 26496610, 11884395, 11955436, 19244247]
5. APC (Adenomatous polyposis coli protein) activates AXIN1 [CancerCellMap, Cui2007, HINT, HPRD, IntAct, Lit-BM-17, Macrophage, NetPath, Wang; PMID 10228155, 10811618, 18786926, 19131971, 22682247, 26496610, 9734785, 11297546, 16199882, 20128690, 23277359, 9554852]
6. PPP2CA (Serine/threonine-protein phosphatase 2A catalytic subunit alpha isoform) activates (majority of sources) or inhibits AXIN1 [ACSN, CancerCellMap, DEPOD, HINT, HPRD, NetPath, SPIKE, SignaLink3, Wang; PMID 10026142, 10995457, 16680151, 18042541, 18559511, 19131971, 10644691, 9920888, 10421629, 22682247, 11742073, 23331499]
7. TCF7L2 (Transcription factor 7-like 2) acts on AXIN1 [ACSN; PMID 15576399, 16039586, 17143292, 17306568, 17666529, 19619488, 19623618, 21151179, 21285352, 22290435, 22761862, 23343194]
8. DVL1 (Segment polarity protein dishevelled homolog DVL-1) inhibits AXIN1 [BioGRID, CA1, Cui2007, HPRD, KEGG, NetPath, SIGNOR, SPIKE, Wang; PMID 10428961, 10330181, 10862053, 11027605, 10330403, 12556519, 9482734, 11278246, 10196136, 18339531]
9. PPP2R5A (Serine/threonine-protein phosphatase 2A 56 kDa regulatory subunit alpha isoform) acts on AXIN1 [ACSN, ELM, HINT, Wang; PMID 10026142, 10995457, 16680151, 18042541, 18559511, 19131971, 27453045, 11297546, 33961781]
10. DAB2 (Disabled homolog 2) inhibits (majority of sources) or activates AXIN1 [ACSN, HPRD, NetPath, SPIKE; PMID 15518237, 17318175, 19561074, 19581931, 20460648, 21304492, 21498506, 12805222]
11. DVL2 (Segment polarity protein dishevelled homolog DVL-2) activates AXIN1 [DIP, HINT, HPRD, NetPath, SIGNOR, SPIKE, Wang; PMID 21245303, 23892894, 22773187, 31822591, 10829020, 10329628, 17529994, 16713569]
12. PPP2CB (Serine/threonine-protein phosphatase 2A catalytic subunit beta isoform) acts on AXIN1 [ACSN, DEPOD, HPRD, Wang; PMID 10026142, 10995457, 16680151, 18042541, 18559511, 19131971, 10421629, 9920888]
13. PPP2R5B (Serine/threonine-protein phosphatase 2A 56 kDa regulatory subunit beta isoform) acts on AXIN1 [ACSN, CancerCellMap, HPRD, Wang; PMID 10026142, 10995457, 16680151, 18042541, 18559511, 19131971, 11297546, 10698523]
14. CSNK1E (Casein kinase I isoform epsilon) activates AXIN1 [HINT, HPRD, IntAct, Lit-BM-17, PhosphoPoint, SIGNOR, SPIKE, Wang; PMID 22682247, 26496610, 11487578, 12000790, 21988832, 11884395, 10535959]
15. LRP5 (Low-density lipoprotein receptor-related protein 5) activates (majority of sources) or inhibits AXIN1 [ACSN, HPRD, NetPath, SIGNOR, SPIKE, SignaLink3, Wang; PMID 10428961, 8666229, 11336703, 19075000, 18632848, 21071413, 23331499]
16. PPP2R5C (Serine/threonine-protein phosphatase 2A 56 kDa regulatory subunit gamma isoform) acts on AXIN1 [ACSN, HPRD, Wang; PMID 10026142, 10995457, 16680151, 18042541, 18559511, 19131971, 10698523]
17. TNKS (Poly [ADP-ribose] polymerase tankyrase-1) inhibits AXIN1 [ACSN, ELM, HINT, LMPID, SIGNOR; PMID 17825467, 19759537, 21799911, 22154485, 22153077, 30472184, 32698014]
18. PPP2R1A (Serine/threonine-protein phosphatase 2A 65 kDa regulatory subunit A alpha isoform) acts on AXIN1 [ACSN, Wang; PMID 10026142, 10995457, 16680151, 18042541, 18559511, 19131971]
19. PPP2R1B (Serine/threonine-protein phosphatase 2A 65 kDa regulatory subunit A beta isoform) acts on AXIN1 [ACSN, Wang; PMID 10026142, 10995457, 16680151, 18042541, 18559511, 19131971]
20. PPP2R5D (Serine/threonine-protein phosphatase 2A 56 kDa regulatory subunit delta isoform) inhibits AXIN1 [ACSN, Wang; PMID 10026142, 10995457, 16680151, 18042541, 18559511, 19131971]
21. PPP2R5E (Serine/threonine-protein phosphatase 2A 56 kDa regulatory subunit epsilon isoform) acts on AXIN1 [ACSN, Wang; PMID 10026142, 10995457, 16680151, 18042541, 18559511, 19131971]
22. PTPA (Serine/threonine-protein phosphatase 2A activator) activates (majority of sources) or inhibits AXIN1 [ACSN, Cui2007, Wang; PMID 10026142, 10995457, 16680151, 18042541, 18559511, 19131971]
23. RNF146 (E3 ubiquitin-protein ligase RNF146) inhibits AXIN1 [ACSN, SIGNOR; PMID 17825467, 19759537, 21799911, 22274711, 21478859]
24. TNKS2 (Poly [ADP-ribose] polymerase tankyrase-2) inhibits AXIN1 [ACSN, ELM, LMPID, SIGNOR; PMID 17825467, 19759537, 21799911, 22154485, 22153077]
25. AMER1 (APC membrane recruitment protein 1) activates AXIN1 [HINT, IntAct, SIGNOR; PMID 17510365, 22682247, 26496610, 21304492]
26. GSK3A (Glycogen synthase kinase-3 alpha) activates AXIN1 [Cui2007, HINT, IntAct, SPIKE, Wang; PMID 17318175, 33961781, 35271311, 36812145]
27. PLK1 (Serine/threonine-protein kinase PLK1) acts on AXIN1 [ACSN, iPTMnet; PMID 18931676, 19270156, 19622404, 19686080]
28. APC2 (Adenomatous polyposis coli protein 2) activates AXIN1 [KEGG, SIGNOR, SignaLink3, Wang; PMID 9601641, 10980707, 23331499]
29. CSNK1D (Casein kinase I isoform delta) activates AXIN1 [ACSN, SIGNOR, Wang, iPTMnet; PMID 21316585, 12000790]
30. FZD5 (Frizzled-5) inhibits AXIN1 [ACSN, Wang; PMID 10428961, 8666229]
31. PPM1A (Protein phosphatase 1A) inhibits AXIN1 [Cui2007, DEPOD, HINT, SIGNOR, Wang; PMID 10644691, 16751101]
32. SMURF1 (E3 ubiquitin-protein ligase SMURF1) inhibits AXIN1 [HINT, SignaLink3; PMID 23959799, 24700460]
33. WNT3A (Protein Wnt-3a) inhibits AXIN1 [ACSN, Wang; PMID 10428961, 8666229]
34. CDK2 (Cyclin-dependent kinase 2) activates AXIN1 [NetworKIN, Wang; PMID 17570479]
35. DIXDC1 (Dixin) inhibits AXIN1 [HPRD, NetPath, SPIKE, Wang; PMID 15262978]
36. FRAT1 (Proto-oncogene FRAT1) inhibits AXIN1 [NetPath, Wang; PMID 10428961]
37. GAK (Cyclin-G-associated kinase) acts on AXIN1 [HPRD, PhosphoPoint, SPIKE; PMID 16169070]
38. GNAS (Neuroendocrine secretory protein 55) activates AXIN1 [SIGNOR; PMID 16293724]
39. GNAS (Protein ALEX) activates AXIN1 [SIGNOR; PMID 16293724]
40. GNAS (Guanine nucleotide-binding protein G(s) subunit alpha isoforms short) activates AXIN1 [SIGNOR; PMID 16293724]
41. GNAS (Guanine nucleotide-binding protein G(s) subunit alpha isoforms XLas) activates AXIN1 [SIGNOR; PMID 16293724]
42. MAP3K4 (Mitogen-activated protein kinase kinase kinase 4) acts on AXIN1 [CancerCellMap, HPRD, NetPath, PhosphoPoint, SPIKE, Wang; PMID 15262978]
43. PPP1CA (Serine/threonine-protein phosphatase PP1-alpha catalytic subunit) inhibits AXIN1 [ACSN, DEPOD, HPRD-phos, SIGNOR, SPIKE; PMID 17318175]
44. PPP1CB (Serine/threonine-protein phosphatase PP1-beta catalytic subunit) inhibits AXIN1 [ACSN, DEPOD, SIGNOR; PMID 17318175]
45. PPP1CC (Serine/threonine-protein phosphatase PP1-gamma catalytic subunit) inhibits AXIN1 [ACSN, DEPOD, SIGNOR; PMID 17318175]
46. SUMO1 (Small ubiquitin-related modifier 1) acts on AXIN1 [HPRD-phos; PMID 12223491]
47. TGFBR1 (TGF-beta receptor type-1) activates AXIN1 [NetPath, PhosphoPoint, Wang; PMID 11438668]
48. Signalling regulators without a cited paper, each acts on AXIN1: CDK5 [PhosphoSite, iPTMnet]; TRIM24 [PhosphoPoint]
49. Signalling regulators without a cited paper, each inhibits AXIN1: CSNK1G1, NOTCH1 [Wang]; LRP1 [Cui2007, Wang]
50. Signalling regulators without a cited paper, each activates AXIN1: TGFB1, TGFB2, TGFB3, TGFBR2 [Wang]
51. TCF7L2 (Transcription factor 7-like 2) induces transcription of AXIN1 [NTNU.Curated; PMID 22761862]
52. Phosphorylation at Ser46 by CSNK1D [SIGNOR; PMID 12000790]
53. Dephosphorylation at Ser75 by PPP1CA [DEPOD, SIGNOR; PMID 17318175]; PPP1CB [DEPOD, SIGNOR; PMID 17318175]; PPP1CC [DEPOD, SIGNOR; PMID 17318175]
54. Phosphorylation at Ser75 by PPP1CA [SIGNOR; PMID 17318175]; CSNK1A1 [SIGNOR; PMID 17318175]; PPP1CB [SIGNOR; PMID 17318175]; PPP1CC [SIGNOR; PMID 17318175]
55. Dephosphorylation at Ser77 by PPP1CA [DEPOD, SIGNOR; PMID 17318175]; PPP1CB [DEPOD, SIGNOR; PMID 17318175]; PPP1CC [DEPOD, SIGNOR; PMID 17318175]
56. Phosphorylation at Ser77 by PPP1CA [SIGNOR; PMID 17318175]; CSNK1A1 [SIGNOR; PMID 17318175]; PPP1CB [SIGNOR; PMID 17318175]; PPP1CC [SIGNOR; PMID 17318175]
57. Dephosphorylation at Ser217 by PPP1CA [DEPOD, SIGNOR; PMID 17318175]; PPP1CB [DEPOD, SIGNOR; PMID 17318175]; PPP1CC [DEPOD, SIGNOR; PMID 17318175]
58. Phosphorylation at Ser217 by PPP1CA [SIGNOR; PMID 17318175]; PPP1CB [SIGNOR; PMID 17318175]; PPP1CC [SIGNOR; PMID 17318175]
59. Dephosphorylation at Ser222 by PPP1CA [HPRD; PMID 17318175]
60. Dephosphorylation at Ser469 by PPP1CA [DEPOD, SIGNOR; PMID 17318175]; PPP1CB [DEPOD, SIGNOR; PMID 17318175]; PPP1CC [DEPOD, SIGNOR; PMID 17318175]
61. Phosphorylation at Ser469 by PPP1CA [SIGNOR; PMID 17318175]; CSNK1A1 [SIGNOR; PMID 17318175]; PPP1CB [SIGNOR; PMID 17318175]; PPP1CC [SIGNOR; PMID 17318175]
62. Phosphorylation at Thr481 by GSK3B [SIGNOR; PMID 10581160]; CDK5 [PhosphoSite]
63. Phosphorylation at Ser486 by GSK3B [SIGNOR; PMID 10581160]
64. Phosphorylation at Ser614 by GSK3B [HPRD, KEA, PhosphoSite; PMID 10581160]
65. Sumoylation at Lys821 by SUMO1 [HPRD; PMID 12223491]
66. Binding partners, no direction known: AKT1 [NetPath, Wang; PMID 11278246]; ANAPC1 [CA1, Cui2007, Wang; PMID 9556553, 9601641, 9734785]; ANKRD6 [Cui2007, Wang]; ANP32A [HPRD, Lit-BM-17, SPIKE; PMID 16169070, 16713569]; BTRC [HPRD, NetPath; PMID 10228155]; CRMP1 [HPRD, Lit-BM-17, SPIKE; PMID 16169070]; CTNNA1 [Cui2007, Wang]; DVL3 [HPRD, NetPath, Wang; PMID 12805222]; EEF1A1 [HPRD, SPIKE; PMID 16169070]; FZD1 [ACSN, Wang; PMID 10428961, 8666229]; JUP [HINT, HPRD, IntAct; PMID 26496610, 26871637, 10488109]; NCK2 [HPRD, SPIKE; PMID 11557983, 16713569]; RUNX2 [CancerCellMap, HPRD; PMID 15262978]; SH3GL1 [HPRD, SPIKE; PMID 16169070]; SMAD2 [HPRD, NetPath; PMID 11438668]; UTP14A [HPRD, SPIKE; PMID 16169070]; WNT1 [ACSN, Wang; PMID 10428961, 8666229]

Intercellular roles and location: intracellular, plasma membrane
NetPath pathways: Transforming growth factor beta (TGF-beta) receptor; Wnt
SignaLink pathways: Receptor tyrosine kinase; TGF; WNT